Organism: Homo sapiens
Source: CollecTRI2
Regulator class: transcription cofactor
Content: signed links from curated resources and from text mining of abstracts (ExTRI2); counts in brackets are statements of an increase or a decrease

Activated targets (12):
- FGF18 (fibroblast growth factor 18): ExTRI2; PMID 16940750
- DKK1 (dickkopf Wnt signaling pathway inhibitor 1): ExTRI2; PMID 17634527
- CASP2 (caspase 2): ExTRI2 (2 up, 0 down); PMID 28073006
- GCG (glucagon): ExTRI2; PMID 17634527
- EREG (epiregulin): ExTRI2; PMID 25149534
- FGF20 (fibroblast growth factor 20): ExTRI2 (2 up, 0 down); PMID 17634527, 16465403, 16940750
- CCND1 (cyclin D1): ExTRI2 (2 up, 0 down); PMID 16940750, 17634527
- CTNNB1 (catenin beta 1): ExTRI2 (2 up, 1 down); PMID 33767438, 34566638, 33436545, 24419084
- GCM1 (GCM transcription factor 1): ExTRI2; PMID 22109522
- ERVFRD-1 (endogenous retrovirus group FRD member 1, envelope): ExTRI2; PMID 22109522
- CCN4 (cellular communication network factor 4): ExTRI2; PMID 17634527
- MYC (MYC proto-oncogene, bHLH transcription factor): ExTRI2 (2 up, 0 down); PMID 17634527, 16940750

Repressed targets (3):
- HNF4G (hepatocyte nuclear factor 4 gamma): ExTRI2; PMID 37309673
- CDH1 (cadherin 1): ExTRI2; PMID 30698996, 27713160
- HNF4A (hepatocyte nuclear factor 4 alpha): ExTRI2; PMID 37309673

Targets with no sign in the literature, given a positive sign by the database's default rules (3):
- BAMBI (BMP and activin membrane bound inhibitor): ExTRI2; PMID 19328798
- ESR1 (estrogen receptor 1): ExTRI2; PMID 25149534
- VIM (vimentin): ExTRI2; PMID 30698996

Regulator: BCL9L (BCL9 like)
